# GulR regulon

Organism: Xanthomonas campestris pv. campestris str. ATCC 33913
Source: RegPrecise 3
Regulator type: Transcription factor
Size: 7 genes in 2 operons
Method: comparative genomics reconstruction; positions are relative to the first gene's start codon

Regulated operons:
- kdgD-kgsD-gudP-gudD-omp-garD. Site: ATCGATTCAATTTATGTATCAAA at -101 (score 5.6). Genes: kdgD (XCC3245): 5-dehydro-4-deoxyglucarate dehydratase (EC 4.2.1.41); kgsD (XCC3244): Alpha-ketoglutaric semialdehyde dehydrogenase (EC 1.2.1.26); gudP (XCC3243): D-galactarate permease / D-glucarate permease; gudD (XCC3242): Glucarate dehydratase (EC 4.2.1.40); omp (XCC3241): Outer membrane porin protein 32 precursor; garD (XCC3240): D-galactarate dehydratase (EC 4.2.1.42).
- gulR. Site: TTTGATACATAAATTGAATCGAT at -219 (score 5.6). Genes: gulR (XCC3246): Predicted galactarate/glucarate utilization regulator, LysR family.

Biological process: Galactarate utilization; Glucarate utilization
Regulator family: LysR
Regulator locus tag: XCC3246
Regulog: GulR - Xanthomonadales
